2-chloro-5-nitrobenzanilide (part 1 of 2)
Homo sapiens, Comparative Toxicogenomics Database, MeSH C457499

2-chloro-5-nitrobenzanilide results in decreased expression of protein:
- ABCA1, CYP27A1 (PMID 23041272)
- CD80 (PMID 17475839)
- CYP4F2 (PMID 28062356)
- CYP4V2 (PMID 28729181)
- PPARG (PMID 21376716)

2-chloro-5-nitrobenzanilide results in decreased expression of mRNA:
- ABCA1, CYP27A1, PPARG (PMID 23041272)
- CYP4V2 (PMID 28729181)

2-chloro-5-nitrobenzanilide results in increased expression of mRNA:
- GCLC, GCLM, NQO1 (PMID 22851183)

2-chloro-5-nitrobenzanilide results in increased expression of protein:
- F3 (PMID 25569083)
- MKI67 (PMID 36972168)

2-chloro-5-nitrobenzanilide affects the expression of mRNA:
- ABCG2 (PMID 34756920)

2-chloro-5-nitrobenzanilide results in decreased activity of protein:
- PPARG (PMID 15345676)

Interactions in context:
- 2-chloro-5-nitrobenzanilide inhibits the reaction [Resveratrol results in increased expression of ABCA1 mRNA] (PMID 23041272)
- 2-chloro-5-nitrobenzanilide inhibits the reaction [Resveratrol results in increased expression of ABCA1 protein] (PMID 23041272)
- [Chlorpyrifos co-treated with 2-chloro-5-nitrobenzanilide] affects the expression of ABCG2 mRNA (PMID 34756920)
- 2-chloro-5-nitrobenzanilide inhibits the reaction [icaritin inhibits the reaction [TGFB1 protein results in increased expression of ACTA2 mRNA]] (PMID 34153405)
- 2-chloro-5-nitrobenzanilide inhibits the reaction [icaritin inhibits the reaction [TGFB1 protein results in increased expression of ACTA2 protein]] (PMID 34153405)
- 2-chloro-5-nitrobenzanilide inhibits the reaction [[Dexamethasone co-treated with Rosiglitazone co-treated with 1-Methyl-3-isobutylxanthine co-treated with INS protein] results in increased expression of and results in increased secretion of ADIPOQ protein] (PMID 29782964)
- 2-chloro-5-nitrobenzanilide inhibits the reaction [Pioglitazone promotes the reaction [[Dexamethasone co-treated with 1-Methyl-3-isobutylxanthine co-treated with INS protein] results in increased secretion of ADIPOQ protein]] (PMID 31016361)
- 2-chloro-5-nitrobenzanilide inhibits the reaction [Rosiglitazone results in increased expression of ADIPOQ protein] (PMID 20506517)
- 2-chloro-5-nitrobenzanilide promotes the reaction [[Dexamethasone co-treated with 1-Methyl-3-isobutylxanthine co-treated with INS protein] results in increased secretion of ADIPOQ protein] (PMID 31016361)
- [2-chloro-5-nitrobenzanilide binds to and results in decreased activity of PPARG protein] inhibits the reaction [Resveratrol results in increased expression of AGER protein] (PMID 20372816)
- [Chlorpyrifos co-treated with 2-chloro-5-nitrobenzanilide] affects the expression of AGPAT2 mRNA (PMID 34756920)
- 2-chloro-5-nitrobenzanilide inhibits the reaction [3-oxo-29-noroleana-1,9(11),12-trien-2,20-dicarbonitrile results in decreased phosphorylation of AKT1 protein] (PMID 28834734)
- 2-chloro-5-nitrobenzanilide inhibits the reaction [Rosiglitazone inhibits the reaction [Glucose results in decreased phosphorylation of AKT1 protein]] (PMID 21333731)
- 2-chloro-5-nitrobenzanilide inhibits the reaction [bisphenol A results in increased expression of APLN mRNA] (PMID 28111160)
- 2-chloro-5-nitrobenzanilide inhibits the reaction [Diethylhexyl Phthalate results in increased expression of BAX protein] (PMID 31163220)
- 2-chloro-5-nitrobenzanilide inhibits the reaction [Rosiglitazone results in increased expression of BAX protein] (PMID 17461445)
- 2-chloro-5-nitrobenzanilide inhibits the reaction [Rosiglitazone results in decreased expression of BCL2 protein] (PMID 17461445)
- 2-chloro-5-nitrobenzanilide inhibits the reaction [Pioglitazone inhibits the reaction [Tetradecanoylphorbol Acetate results in increased expression of BSG protein]] (PMID 16860414, 17055343)
- 2-chloro-5-nitrobenzanilide inhibits the reaction [Resveratrol inhibits the reaction [Tetradecanoylphorbol Acetate results in increased expression of BSG protein]] (PMID 17055343)
- 2-chloro-5-nitrobenzanilide inhibits the reaction [Resveratrol results in decreased expression of BSG protein] (PMID 17007354)
- 2-chloro-5-nitrobenzanilide inhibits the reaction [Cannabidiol inhibits the reaction [Lipopolysaccharides results in increased activity of CASP1 protein]] (PMID 34269108)
- 2-chloro-5-nitrobenzanilide inhibits the reaction [8-bromo-7-methoxychrysin results in increased activity of CASP3 protein] (PMID 20632440)
- 2-chloro-5-nitrobenzanilide inhibits the reaction [Emodin results in increased activity of CASP3 protein] (PMID 25448808)
- 2-chloro-5-nitrobenzanilide inhibits the reaction [PPARG protein promotes the reaction [mono-(2-ethylhexyl)phthalate results in increased activity of CASP3 protein]] (PMID 12927354)
- 2-chloro-5-nitrobenzanilide inhibits the reaction [Rosiglitazone results in increased expression of CAV1 mRNA] (PMID 15314095)
- 2-chloro-5-nitrobenzanilide inhibits the reaction [netoglitazone results in decreased expression of CCND1 mRNA] (PMID 22750490)
- [2-chloro-5-nitrobenzanilide binds to and results in decreased activity of PPARG protein] inhibits the reaction [Simvastatin results in decreased expression of CCR2 mRNA] (PMID 15781755)
- [2-chloro-5-nitrobenzanilide binds to and results in decreased activity of PPARG protein] inhibits the reaction [Simvastatin results in decreased expression of CCR2 protein] (PMID 15781755)
- 2-chloro-5-nitrobenzanilide inhibits the reaction [Alitretinoin results in decreased expression of CD1A protein] (PMID 17475839)
- 2-chloro-5-nitrobenzanilide inhibits the reaction [Rosiglitazone results in decreased expression of CD1A protein] (PMID 17475839)
- 2-chloro-5-nitrobenzanilide inhibits the reaction [Alitretinoin results in decreased expression of CD36 protein] (PMID 17475839)
- 2-chloro-5-nitrobenzanilide inhibits the reaction [[Rosiglitazone co-treated with Tetradecanoylphorbol Acetate] results in increased expression of CD36 protein] (PMID 30218697)
- 2-chloro-5-nitrobenzanilide inhibits the reaction [Rosiglitazone results in increased expression of CD36 protein] (PMID 19888466)
- 2-chloro-5-nitrobenzanilide inhibits the reaction [Alitretinoin results in decreased expression of CD80 protein] (PMID 17475839)
- 2-chloro-5-nitrobenzanilide inhibits the reaction [Alitretinoin results in increased expression of CD86 protein] (PMID 17475839)
- 2-chloro-5-nitrobenzanilide inhibits the reaction [Rosiglitazone results in increased expression of CD86 protein] (PMID 17475839)
- 2-chloro-5-nitrobenzanilide inhibits the reaction [1,1-bis(3'-indolyl)-1-(4-trifluoromethylphenyl)methane results in increased expression of CDKN1A protein] (PMID 15345676)
- 2-chloro-5-nitrobenzanilide inhibits the reaction [3-oxo-29-noroleana-1,9(11),12-trien-2,20-dicarbonitrile results in increased expression of CDKN1B protein] (PMID 28834734)
- 2-chloro-5-nitrobenzanilide inhibits the reaction [Cannabidiol inhibits the reaction [Lipopolysaccharides results in increased expression of CMPK2 protein]] (PMID 34269108)
- 2-chloro-5-nitrobenzanilide promotes the reaction [deoxynivalenol results in decreased degradation of CXCL8 mRNA] (PMID 18485432)
- [2-chloro-5-nitrobenzanilide binds to and results in decreased activity of PPARG protein] inhibits the reaction [Troglitazone affects the localization of CYCS protein] (PMID 22108328)
- 2-chloro-5-nitrobenzanilide inhibits the reaction [triphenyl phosphate results in increased expression of CYP11A1 mRNA] (PMID 38450882)
- 2-chloro-5-nitrobenzanilide inhibits the reaction [triphenyl phosphate results in increased expression of CYP19A1 mRNA] (PMID 38450882)
- 2-chloro-5-nitrobenzanilide inhibits the reaction [Resveratrol results in increased expression of CYP27A1 mRNA] (PMID 23041272)
- 2-chloro-5-nitrobenzanilide inhibits the reaction [Resveratrol results in increased expression of CYP27A1 protein] (PMID 23041272)
- 2-chloro-5-nitrobenzanilide promotes the reaction [Ethanol results in decreased expression of CYP4F2 protein] (PMID 28062356)
- 2-chloro-5-nitrobenzanilide inhibits the reaction [CYP4V2 protein results in increased chemical synthesis of 12-hydroxydodecanoic acid] (PMID 28729181)
- 2-chloro-5-nitrobenzanilide inhibits the reaction [bisphenol A results in increased phosphorylation of EGFR protein] (PMID 31075703)
- 2-chloro-5-nitrobenzanilide inhibits the reaction [Dronabinol results in increased expression of FA2H mRNA] (PMID 23535410)
- 2-chloro-5-nitrobenzanilide inhibits the reaction [sulindac sulfide analog results in increased expression of FABP1 protein] (PMID 17602619)
- 2-chloro-5-nitrobenzanilide inhibits the reaction [[1-Methyl-3-isobutylxanthine co-treated with INS protein co-treated with triphenyl phosphate analog] results in increased expression of FABP4 mRNA] (PMID 28437481)
- 2-chloro-5-nitrobenzanilide inhibits the reaction [[1-Methyl-3-isobutylxanthine co-treated with INS protein co-treated with triphenyl phosphate] results in increased expression of FABP4 mRNA] (PMID 28437481)
- 2-chloro-5-nitrobenzanilide inhibits the reaction [[1-Methyl-3-isobutylxanthine co-treated with INS protein co-treated with Troglitazone] results in increased expression of FABP4 mRNA] (PMID 28437481)
- 2-chloro-5-nitrobenzanilide inhibits the reaction [[Dexamethasone co-treated with Rosiglitazone co-treated with 1-Methyl-3-isobutylxanthine co-treated with INS protein] results in increased expression of FABP4 protein] (PMID 29782964)
- 2-chloro-5-nitrobenzanilide inhibits the reaction [sulindac sulfide analog results in increased expression of FABP4 protein] (PMID 17602619)
- [2-chloro-5-nitrobenzanilide results in decreased activity of PPARG protein] inhibits the reaction [Amiodarone results in increased expression of FADS2 mRNA] (PMID 21123845)
- 2-chloro-5-nitrobenzanilide inhibits the reaction [Rosiglitazone results in decreased expression of FN1 protein] (PMID 15908479)
- 2-chloro-5-nitrobenzanilide inhibits the reaction [Troglitazone results in decreased expression of FN1 protein] (PMID 15908479)
- [2-chloro-5-nitrobenzanilide binds to and results in decreased activity of PPARG protein] inhibits the reaction [Bezafibrate promotes the reaction [TNF protein inhibits the reaction [FSHB protein results in increased secretion of Estradiol]]] (PMID 21734263)
- [2-chloro-5-nitrobenzanilide binds to and results in decreased activity of PPARG protein] inhibits the reaction [TNF protein results in decreased susceptibility to FSHB protein] (PMID 21734263)
- [2-chloro-5-nitrobenzanilide results in decreased activity of PPARG protein] inhibits the reaction [9-deoxy-delta-9-prostaglandin D2 results in increased expression of GDF15 protein] (PMID 14662774)
- 2-chloro-5-nitrobenzanilide inhibits the reaction [Cannabidiol inhibits the reaction [Lipopolysaccharides results in increased cleavage of GSDMD protein]] (PMID 34269108)
- 2-chloro-5-nitrobenzanilide inhibits the reaction [Berberine results in increased expression of HGF protein] (PMID 29408570)
- 2-chloro-5-nitrobenzanilide inhibits the reaction [Rosiglitazone inhibits the reaction [Glucose results in decreased expression of HMOX1 protein]] (PMID 21333731)
- 2-chloro-5-nitrobenzanilide inhibits the reaction [Rosiglitazone results in increased activity of HSD11B2 protein] (PMID 31927052)
- 2-chloro-5-nitrobenzanilide inhibits the reaction [triphenyl phosphate results in increased expression of HSD17B1 mRNA] (PMID 38450882)
- 2-chloro-5-nitrobenzanilide inhibits the reaction [triphenyl phosphate results in increased expression of HSD3B1 mRNA] (PMID 38450882)
- 2-chloro-5-nitrobenzanilide inhibits the reaction [Rosiglitazone results in increased expression of IDE mRNA] (PMID 21765445)
- 2-chloro-5-nitrobenzanilide inhibits the reaction [mono-(2-ethylhexyl)phthalate results in increased expression of IFNL1 mRNA] (PMID 37611859)
- 2-chloro-5-nitrobenzanilide inhibits the reaction [mono-(2-ethylhexyl)phthalate results in increased expression of IFNL2 mRNA] (PMID 37611859)
- 2-chloro-5-nitrobenzanilide inhibits the reaction [Lipopolysaccharides results in increased secretion of IL10 protein] (PMID 17475839)
- 2-chloro-5-nitrobenzanilide inhibits the reaction [Rosiglitazone results in increased expression of IL10 protein] (PMID 17822917)
- 2-chloro-5-nitrobenzanilide inhibits the reaction [Lipopolysaccharides results in increased secretion of [IL12A protein binds to IL12B protein]] (PMID 17475839)
- 2-chloro-5-nitrobenzanilide inhibits the reaction [Cannabidiol inhibits the reaction [Lipopolysaccharides results in increased secretion of IL1B protein]] (PMID 34269108)
- 2-chloro-5-nitrobenzanilide inhibits the reaction [Rosiglitazone inhibits the reaction [Palmitic Acid results in decreased expression of INS protein]] (PMID 18155663)
- 2-chloro-5-nitrobenzanilide inhibits the reaction [bisphenol A results in increased phosphorylation of MAPK1 protein] (PMID 31075703)
- 2-chloro-5-nitrobenzanilide inhibits the reaction [bisphenol A results in increased phosphorylation of MAPK3 protein] (PMID 31075703)
- 2-chloro-5-nitrobenzanilide inhibits the reaction [tris(2,3-dibromopropyl)isocyanurate results in increased expression of MKI67 protein] (PMID 36972168)
- [tris(2,3-dibromopropyl)isocyanurate co-treated with 2-chloro-5-nitrobenzanilide] results in increased expression of MKI67 protein (PMID 36972168)
- 2-chloro-5-nitrobenzanilide inhibits the reaction [10-nitro-oleic acid inhibits the reaction [Tetradecanoylphorbol Acetate results in increased secretion of MMP9 protein]] (PMID 21454668)
- 2-chloro-5-nitrobenzanilide inhibits the reaction [mono-(2-ethylhexyl)phthalate results in decreased expression of MMP9 protein] (PMID 28416457)
- 2-chloro-5-nitrobenzanilide inhibits the reaction [Pioglitazone inhibits the reaction [Tetradecanoylphorbol Acetate results in increased activity of MMP9 protein]] (PMID 17055343)
- 2-chloro-5-nitrobenzanilide inhibits the reaction [Resveratrol affects the expression of MMP9 protein] (PMID 17007354)
- 2-chloro-5-nitrobenzanilide inhibits the reaction [Resveratrol inhibits the reaction [Tetradecanoylphorbol Acetate results in increased activity of MMP9 protein]] (PMID 17055343)
- 2-chloro-5-nitrobenzanilide inhibits the reaction [Rosiglitazone inhibits the reaction [Glucose results in decreased expression of NFE2L2 protein]] (PMID 21333731)
- 2-chloro-5-nitrobenzanilide inhibits the reaction [Cannabidiol inhibits the reaction [Lipopolysaccharides results in increased expression of NLRP3 protein]] (PMID 34269108)
- 2-chloro-5-nitrobenzanilide promotes the reaction [decamethrin affects the localization of PINK1 protein] (PMID 27553674)
- 2-chloro-5-nitrobenzanilide inhibits the reaction [perfluorooctanoic acid results in increased activity of PPARA protein] (PMID 17047030)
- 2-chloro-5-nitrobenzanilide affects the reaction [Rosiglitazone affects the localization of PPARG protein] (PMID 22321707)
- 2-chloro-5-nitrobenzanilide binds to and results in decreased activity of PPARG protein (PMID 12927354, 15254749, 18485432)
- [2-chloro-5-nitrobenzanilide binds to and results in decreased activity of PPARG protein] inhibits the reaction [Resveratrol results in decreased abundance of Cholesterol] (PMID 20372816)
- [2-chloro-5-nitrobenzanilide binds to and results in decreased activity of PPARG protein] inhibits the reaction [Troglitazone results in increased abundance of Reactive Oxygen Species] (PMID 22108328)
- [2-chloro-5-nitrobenzanilide binds to and results in decreased activity of PPARG protein] inhibits the reaction [Troglitazone results in increased expression of PRODH] (PMID 22108328)
- [2-chloro-5-nitrobenzanilide binds to and results in decreased activity of PPARG protein] which results in decreased susceptibility to perfluorooctanoic acid (PMID 23978332)
- [2-chloro-5-nitrobenzanilide binds to and results in decreased activity of PPARG protein] which results in decreased susceptibility to Resveratrol (PMID 20372816)
- 2-chloro-5-nitrobenzanilide inhibits the reaction [1,1-bis(3'-indolyl)-1-(4-trifluoromethylphenyl)methane results in increased activity of PPARG protein] (PMID 15345676)
- 2-chloro-5-nitrobenzanilide inhibits the reaction [15-deoxyprostaglandin J2 results in increased activity of PPARG protein] (PMID 22992727)
- 2-chloro-5-nitrobenzanilide inhibits the reaction [[[15-deoxyprostaglandin J2 results in increased activity of PPARG protein] which results in decreased expression of SOD2 protein] which results in increased abundance of Reactive Oxygen Species] (PMID 23964924)
- 2-chloro-5-nitrobenzanilide inhibits the reaction [3-methylquercetin results in increased activity of PPARG protein] (PMID 22992727)
- 2-chloro-5-nitrobenzanilide inhibits the reaction [3-oxo-29-noroleana-1,9(11),12-trien-2,20-dicarbonitrile results in increased expression of PPARG protein] (PMID 28834734)
- 2-chloro-5-nitrobenzanilide inhibits the reaction [bisphenol A results in increased expression of PPARG mRNA] (PMID 31075703)
- 2-chloro-5-nitrobenzanilide inhibits the reaction [Celecoxib affects the localization of PPARG protein] (PMID 23943857)
- 2-chloro-5-nitrobenzanilide inhibits the reaction [Cilostazol results in increased activity of PPARG protein] (PMID 21660147)
- 2-chloro-5-nitrobenzanilide inhibits the reaction [Diethylhexyl Phthalate results in increased expression of PPARG protein] (PMID 31163220)
- 2-chloro-5-nitrobenzanilide inhibits the reaction [Lovastatin analog affects the localization of PPARG protein] (PMID 26863638)
- 2-chloro-5-nitrobenzanilide inhibits the reaction [nimesulide promotes the reaction [PPARG binds to PPARG promoter]] (PMID 15705899)
- 2-chloro-5-nitrobenzanilide inhibits the reaction [Resveratrol results in increased expression of PPARG mRNA] (PMID 23041272)
- 2-chloro-5-nitrobenzanilide inhibits the reaction [Rosiglitazone inhibits the reaction [Glucose results in decreased expression of PPARG protein]] (PMID 21333731)
- 2-chloro-5-nitrobenzanilide inhibits the reaction [Rosiglitazone results in increased activity of PPARG protein] (PMID 21660147, 23964924, 30138673)
- 2-chloro-5-nitrobenzanilide inhibits the reaction [Rosiglitazone results in increased expression of PPARG mRNA] (PMID 18949406, 21354099, 22321707)
- 2-chloro-5-nitrobenzanilide inhibits the reaction [Rosiglitazone results in increased expression of PPARG protein] (PMID 22321707, 24793810)
- 2-chloro-5-nitrobenzanilide inhibits the reaction [Troglitazone results in increased activity of PPARG protein] (PMID 15345676, 23964924)
- [2-chloro-5-nitrobenzanilide results in decreased activity of PPARG protein] inhibits the reaction [Amiodarone results in increased expression of SCD mRNA] (PMID 21123845)
- [2-chloro-5-nitrobenzanilide results in decreased activity of PPARG protein] inhibits the reaction [Amiodarone results in increased uptake of 1-acyl-2-(12-((7-nitrobenz-2-oxa-1,3-diazol-4-yl)amino)dodecanoyl)phosphatidylcholine] (PMID 21123845)
- [2-chloro-5-nitrobenzanilide results in decreased activity of PPARG protein] inhibits the reaction [Tetradecanoylphorbol Acetate results in increased activity of Troglitazone] (PMID 16945329)
